Relations of Homo sapiens AKAP11 in PhosphoSitePlus, through Pathway Commons

AKAP11 has its phosphorylation controlled by GSK3B [PMID 23749302, 26088133, 27251275].